(3R)-hydroxytriacontanoyl-CoA (cpd40708) in ModelSEED biochemistry

formula C51H90N7O18P3S, charge -4; SMILES CCCCCCCCCCCCCCCCCCCCCCCCCCC[C@@H](O)CC(=O)SCCNC(=O)CCNC(=O)[C@H](O)C(C)(C)COP(=O)([O-])OP(=O)([O-])OC[C@H]1O[C@@H](n2cnc3c(N)ncnc32)[C@H](O)[C@@H]1OP(=O)([O-])[O-]; InChIKey OOHJFDLXKWKOIL-YRELWKTGSA-J

Synonyms: (3R)-3-hydroxymelissoyl-CoA; (3R)-3-hydroxytriacontanoyl-CoA; (R)-3-OH-C30:0-CoA(4-); (R)-3-hydroxymelissoyl-CoA(4-); (R)-3-hydroxymelissoyl-coenzyme A(4-); (R)-3-hydroxytriacontanoyl-CoA(4-); (R)-3-hydroxytriacontanoyl-coenzyme A(4-); 3'-phosphonatoadenosine 5'-{3-[(3R)-3-hydroxy-4-({3-[(2-{[(3R)-3-hydroxytriacontanoyl]sulfanyl}ethyl)amino]-3-oxopropyl}amino)-2,2-dimethyl-4-oxobutyl] diphosphate}

MetaCyc CPD-22009; ChEBI 76384

Formed in:
- NADPH + H+ + 3-oxo-triacontanoyl-CoA <=> NADP + (3R)-hydroxytriacontanoyl-CoA (rxn50951)
Consumed in:
- (3R)-hydroxytriacontanoyl-CoA <=> H2O + (2E)-triacontenoyl-CoA (rxn50952)